D-alanine degradation in Stutzerimonas stutzeri (strain A1501) (Pseudomonas stutzeri)

Class: Amino-acid degradation

Sub-pathway: NH(3) and pyruvate from D-alanine
Step 1 of 1: D-amino acid dehydrogenase, gene dadA (PST_0483), UniProt A4VGT8, EC 1.4.99.-
  a D-alpha-amino acid + A + H2O = a 2-oxocarboxylate + AH2 + NH4(+) [RHEA:18125]
  Cofactors: FAD
  Function: Oxidative deamination of D-amino acids.
